Organism: Streptococcus pneumoniae SP9-BS68
Source: Abasy Atlas

Targets (19):
- CGSSp9BS68_02768, PTS system, IIC component
- CGSSp9BS68_02778, PTS system, IIA component
- CGSSp9BS68_02758, Beta-galactosidase 3
- CGSSp9BS68_10710, isoprenylcysteine carboxyl methyltransferase (ICMT) family protein
- CGSSp9BS68_02773, PTS system, IID component
- CGSSp9BS68_04805, hypothetical protein
- CGSSp9BS68_02763, PTS system, IIB component
- CGSSp9BS68_04815, hypothetical protein
- CGSSp9BS68_08162, transcriptional regulator, putative
- CGSSp9BS68_04545, oxidoreductase, putative
- CGSSp9BS68_04810, lipoprotein, putative
- CGSSp9BS68_02788, aldose 1-epimerase
- CGSSp9BS68_04800, ABC transporter, ATP-binding protein
- CGSSp9BS68_04550, NADPH-dependent FMN reductase
- CGSSp9BS68_02783, sugar isomerase domain protein AgaS
- recU, Holliday junction-specific endonuclease
- CGSSp9BS68_04555, thiamine biosynthesis protein ApbE, putative
- CGSSp9BS68_06927, galactose-1-phosphate uridylyltransferase
- CGSSp9BS68_06932, galactokinase

Regulon: CGSSp9BS68_10700 regulon
